A General NMR-Based Strategy for the in Situ Characterization of Sugar-Nucleotide-Dependent Biosynthetic Pathways
A General NMR-Based Strategy for the in Situ Characterization of Sugar-Nucleotide-Dependent Biosynthetic Pathways. Shanteri Singh, et al. Org Lett. 2014 Jun 20;16(12):3220-3223. PMC4075999, S1

(a) Ac2O pyridine; (b) HBr, AcOH/DCM, 0 °C, 2 h; (c) 2-chloro-4-nitrophenol, TBABr, DCM/NaOH (1:1), rt, 18 h; NaOMe, MeOH, rt, 12 h; d-[U-13C]glucose, 1; penta-O-acetyl-d-[U-13C]glucose, 2; 1-bromo-tetra-O-acetyl-α-d-[U-13C]glucose, 3; 2-chloro-4-nitrophenyl-β-d-[U-13C]glucose, 4; TDP-α-d-[U-13C]glucose, 5; TDP-4-keto-6-deoxy-α-d-[U-13C]glucose, 6; TDP-4-keto-β-l-[U-13C]rhamnose, 7; TDP-β-l-[U-13C]rhamnose, 8; TDP-3-methoxy-β-l-[U-13C]rhamnose, 9; TDP-4-amino-6-deoxy-α-d-[U-13C]glucose, 10; TDP-4-hydroxyamino-6-deoxy-α-d-[U-13C]glucose, 11.
